whiA regulon
Streptomyces coelicolor A3(2), Abasy Atlas

Regulator gene: SCO1950

Activated targets (12):
- sigF (SCO4035), RNA polymerase sigma factor: weak evidence
- SCO5318, polyketide beta-ketoacyl synthase alpha: weak evidence
- whiA (SCO1950): weak evidence
- SCO3886: weak evidence
- SCO5315, polyketide cyclase: weak evidence
- SCO5321, polyketide hydroxylase: weak evidence
- SCO5317, polyketide beta-ketoacyl synthase beta: weak evidence
- SCO5316, acyl carrier protein: weak evidence
- SCO5319, whiE protein II: weak evidence
- SCO5320, whiE protein I: weak evidence
- ftsZ (SCO2082): weak evidence
- SCO5314, whiE protein VII: weak evidence
